1-hydroxypyrene
Mus musculus, Comparative Toxicogenomics Database, MeSH C033146

Interactions in context:
- 1-hydroxypyrene binds to and results in increased activity of NR1I2 protein (PMID 33049310)
- 1-hydroxypyrene binds to and results in increased activity of PPARG protein (PMID 33049310)
